EC 1.1.1.6: glycerol dehydrogenase (BRENDA) (part 2 of 4)
Reaction: glycerol + NAD+ = Glycerone + NADH + H+

Yamada-Onodera, K.; Yamamoto, H.; Kawahara, N.; Tani, Y. Expression of the gene of glycerol dehydrogenase from Hansenula polymorpha Dl-1 in Escherichia coli for the production of chiral compounds (2002), Acta Biotechnol., 22, 355-362.
Organisms: Ogataea angusta, Ogataea angusta DL-1
Substrates and products: (2R,3R)-2,3-butanediol + NAD+ <=> (3R)-acetoin + NADH (product: more than 99% enantiomeric excess of R-product) [Ogataea angusta, Ogataea angusta DL-1]; acetoin + NADH + H+ <=> 2,3-butanediol + NAD+ [Ogataea angusta, Ogataea angusta DL-1]; meso-2,3-butanediol + NAD+ -> (3S)-acetoin + NADH (product: more than 99% enantiomeric excess of S-product) [Ogataea angusta, Ogataea angusta DL-1]; high specificity of enzyme for secondary alcohols in R-configuration [Ogataea angusta, Ogataea angusta DL-1]
Cofactors: NAD+ [Ogataea angusta]; NADH [Ogataea angusta]
Application: synthesis (high specificity of enzyme for secondary alcohols in R-configuration, use of enzyme for production of chiral compounds) [Ogataea angusta]

Srinivasan, V.; Ma, K.; Adams, M.W.; Newton, M.G.; Rose, J.P.; Wang, B.C. Towards the crystal structure of glycerol dehydrogenase from Thermotoga maritima (2002), Acta Crystallogr. Sect. D, 58, 867-869.
Organisms: Thermotoga maritima
Crystal structure: in presence of glycerol

Stibor, M.; Potocky, M.; Pickova, A.; Karasova, P.; Russell, N.J.; Kralova, B. Characterization of cold-active dehydrogenases for secondary alcohols and glycerol in psychrotolerant bacteria isolated from Antarctic soil (2003), Enzyme Microb. Technol., 32, 532-538.
Organisms: Arthrobacter sp.
Protein: isolated from antarctic soil
Substrates and products: 1-phenylethan-1,2-diol + NAD+ -> ? + NADH; butane-1,3-diol + NAD+ -> ? + NADH; glycerol + NAD+ -> glycerone + NADH + H+; propane-1,2-diol + NAD+ -> propane-1-ol-2-one + NADH
Cofactors: NAD+; NADH
KM: 0.8 mM for glycerol (pH 10, 35°C)
Molecular weight: 132000 Da (gel filtration)
pH optimum: 10
Temperature optimum: 35 °C
Temperature range: 6 °C (43% residual activity)
Thermal stability: 60 °C (10 min, inactivation)

Pandey, A.; Iyengar, L. Chemical modification of specific active site amino acid residues of Enterobacter aerogenes glycerol dehydrogenase (2002), J. Enzyme Inhib. Med. Chem., 17, 49-53.
Organisms: Klebsiella aerogenes
Inhibitors (-): o-phthalaldehyde (inactivation due to intramolecular thioisoindole formation, glycerol partially protects); pyridoxyl-5'-phosphate (inactivation, NAD+ or NADH protect)

Brinen, L.S.; Canaves, J.M.; Dai, X.; Deacon, A.M.; Elsliger, M.A.; Eshaghi, S.; Floyd, R.; Godzik, A.; Grittini, C.; Grzechnik, S.K.; Guda, C.; Jaroszewski, L.; Karlak, C.; Klock, H.E.; Koesema, E.; Kovarik, J.S.; Kreusch, A.; Kuhn, P.; Lesley, S.A.; McMullan, D.; McPhillips, T.M.; Miller, M.A.; Miller, M.D.; Morse, A.; Moy, K.; Ouyang, J.; Robb, A.; Rodrigues, K.; Selby, T.L.; Spraggon, G.; Stevens, R.C.; Van den Bedem, H.; Velasquez, J.; Vincent, J.; Wang, X.; West, B.; Wolf, G.; Taylor, S.S.; Hodgson, K.O.; Wooley, J.; Wilson, I.A. Crystal structure of a zinc-containing glycerol dehydrogenase from Thermotoga maritima at 1.5 ANG resolution (2003), Proteins, 50, 371-374.
Organisms: Thermotoga maritima, Thermotoga maritima TM0423
Cofactors: NAD+ [Thermotoga maritima]; NADH [Thermotoga maritima]
Metals and ions: Zn2+ (one ion per monomer, crystallization data) [Thermotoga maritima]
Subunits: monomer (crystallization data) [Thermotoga maritima]

Ichinose, H.; Kamiya, N.; Goto, M. Enzymatic redox cofactor regeneration in organic media: functionalization and application of glycerol dehydrogenase and soluble transhydrogenase in reverse micelles (2005), Biotechnol. Prog., 21, 1192-1197.
Organisms: Escherichia coli, Escherichia coli JM109
Protein: gene gld [Escherichia coli, Escherichia coli JM109]
Natural substrates and products: glycerol + NAD+ <=> D-glyceraldehyde + NADH + H+ [Escherichia coli, Escherichia coli JM109]
Substrates and products: glycerol + NAD+ -> dihydroxyacetone + NADH + H+ (the reaction is performed in reverse micelles harboring glycerol and NAD+ in a solution of isooctane containing 250 mM diocytlsulfosuccinate) [Escherichia coli, Escherichia coli JM109]
Cofactors: no activity with NADP+ and NADPH [Escherichia coli]; NAD+ [Escherichia coli]; NADH [Escherichia coli]
Metals and ions: NH4+ (80% activation at 10 mM) [Escherichia coli]
Activators (+): ammonium sulfate (about 100% activation at 10 mM) [Escherichia coli]; K+ (activates NADH production) [Escherichia coli]; NH4+ (activates NADH production) [Escherichia coli]
Specific activity: assay development for NADH production by recombinant enzyme in reverse micelles, micelle size optimization, overview [Escherichia coli]
Source tissue: cell culture [Escherichia coli]
pH optimum: 9.5 (in an aqueous buffer system) [Escherichia coli]; 10.5 (in reverse micelles) [Escherichia coli]; 10.5-11 (NADH production) [Escherichia coli]
pH range: 6-11 [Escherichia coli]
Temperature optimum: 37 °C (assay at, in reverse micelles) [Escherichia coli]
Cloning: expression as His-tag fusion protein in Escherichia coli BL21 (DE3) pLysS [Escherichia coli]; gene gld, expression of His-tagged enzyme in strain BL21(DE3) [Escherichia coli]
Purification: purified by Ni-affinity chromatography [Escherichia coli]; recombinant His-tagged enzyme from strain BL21(DE3) by nickel affinity chromatography [Escherichia coli]
Application: molecular biology (enzymatic redox cofactor regeneration in organic media: functionalization and application of recombinant glycerol dehydrogenase and soluble transhydrogenase in reverse micelles, overview) [Escherichia coli]
Names used: GLD [Escherichia coli]; glycerol dehydrogenase [Escherichia coli]

Katrlik, J.; Mastihuba, V.; Vostiar, I.; Sefcovicova, J.; Stefuca, V.; Gemeiner, P. Amperometric biosensors based on two different enzyme systems and their use for glycerol determination in samples from biotechnological fermentation process (2006), Anal. Chim. Acta, 566, 11-18.
Organisms: Cellulomonas sp.
Substrates and products: glycerol + NAD+ -> dihydroxyacetone + NADH + H+ (Glycerol dehydrogenase was immobilised in a polycarbamoyl sulfonate-hydrogel to be used as a sensor for glycerol. Glycerol oxidation leads to the reduction of NAD+ to NADH and electrons are transferred to ferricyanide on an electrode surface)
Application: analysis (glycerol dehydrogenase can be immobilised in a polycarbamoyl sulfonate-hydrogel and used as a sensor for glycerol)
Names used: GDH; glycerol dehydrogenase

Oliveira, H.M.; Segundo, M.A.; Lima, J.L.; Grassi, V.; Zagatto, E.A. Kinetic enzymatic determination of glycerol in wine and beer using a sequential injection system with spectrophotometric detection (2006), J. Agric. Food Chem., 54, 4136-4140.
Organisms: Cellulomonas sp., Klebsiella aerogenes
Substrates and products: glycerol + NAD+ -> dihydroxyacetone + NADH + H+ [Klebsiella aerogenes, Cellulomonas sp.]
Source tissue: cell culture [Klebsiella aerogenes, Cellulomonas sp.]
pH optimum: 9.5 [Klebsiella aerogenes]
pH range: 6-11 [Klebsiella aerogenes]
Temperature optimum: 50 °C [Klebsiella aerogenes]
Temperature range: 26-55 °C [Klebsiella aerogenes]
Application: brewing (enzymatic assay for the determination of glycerol in wine and beer) [Klebsiella aerogenes, Cellulomonas sp.]
Names used: GDH [Klebsiella aerogenes, Cellulomonas sp.]; glycerol dehydrogenase [Klebsiella aerogenes, Cellulomonas sp.]

Nakayama, S.; Watanabe, H. Mechanism of hilA repression by 1,2-propanediol consists of two distinct pathways, one dependent on and the other independent of catabolic production of propionate, in Salmonella enterica serovar Typhimurium (2006), J. Bacteriol., 188, 3121-3125.
Organisms: Salmonella enterica
Protein: serovar typhimurium
Substrates and products: 1,2-propanediol + NAD+ -> hydroxyacetone + NADH (1,2-propanediol represses the global activator HilA that induces an invasive phenotype and repression of HilA could be weakened by glycerol dehydrogenase activity)
Source tissue: cell culture
Names used: GldA; GlhA; glycerol dehydrogenase

Lee, W.; DaSilva, N.A. Application of sequential integration for metabolic engineering of 1,2-propanediol production in yeast (2006), Metab. Eng., 8, 58-65.
Organisms: Escherichia coli
Source tissue: cell culture
Cloning: expression in Saccharomyces cerevisiae
Application: biotechnology (production of 1,2-propanediol in yeast)
Names used: GldA; glycerol dehydrogenase

Gamella, M.; Campuzano, S.; Reviejo, A.J.; Pingarron, J.M. Integrated multienzyme electrochemical biosensors for the determination of glycerol in wines (2008), Anal. Chim. Acta, 609, 201-209.
Organisms: Cellulomonas sp.
Application: analysis (development of an integrated multienzyme electrochemical biosensor for the determination of glycerol in wines. The biosensor is based on the glycerol dehydrogenase/diaphorase bienzyme system. The enzyme system is immobilized together with the mediator tetrathiafulvalene on a 3-mercaptopropionic acid self-assembled monolayer-modified gold electrode by using a dialysis membrane)

Gaetgens, C.; Degner, U.; Bringer-Meyer, S.; Herrmann, U. Biotransformation of glycerol to dihydroxyacetone by recombinant Gluconobacter oxydans DSM 2343 (2007), Appl. Microbiol. Biotechnol., 76, 553-559.
Organisms: Gluconobacter oxydans
Protein: DSM 2343
Application: synthesis (biotransformation of glycerol to dihydroxyacetone by recombinant Gluconobacter oxydans DSM 2343. Overproduction of the glycerol dehydrogenase to improve production of dihydroxyacetone)

Goncalves, A.T.; Marcal, D.; Carrondo, M.A.; Enguita, F.J. Crystallization and preliminary X-ray characterization of a glycerol dehydrogenase from the human pathogen Salmonella enterica serovar Typhimurium (2009), Acta Crystallogr. Sect. F, 65, 698-701.
Organisms: Salmonella enterica subsp. enterica serovar Typhimurium
Protein: gldA (Q8ZKM9)
Subunits: x * 38742 , calculated, 367 amino acid residues
Molecular weight: 38740 Da (calculated); 38742 Da (x * 38742 , calculated, 367 amino acid residues)
pI: 4.7 (calculated); 4.7 (theoretical value)
Crystal structure: preliminary X-ray characterization; sitting drop vapor-diffusion method
Cloning: His-tagged version expressed in Escherichia coli BL21 STAR (DE3); N-terminal His-tag, expressed in E. coli BL21 STAR (DE3)
Purification: immobilized metal ion affinity chromatography (Ni2+); purity estimated from SDS-PAGE: 95%
Names used: glycerol dehydrogenase (type III polyol dehydrogenase family); gycerol dehydrogenase

Dominguez, K.B.; Toth, I.V.; Souto, M.R.; Mendes, F.; Garcia De Maria, C.; Vasconcelos, I.; Rangel, A.O. Sequential Injection Kinetic Flow Assay for Monitoring Glycerol in a Sugar Fermentation Process by Saccharomyces cerevisiae (2009), Appl. Biochem. Biotechnol., 160, 1664-1673.
Organisms: Cellulomonas sp.
Substrates and products: glycerol + NAD+ -> dihydroxyacetone + NADH + H+
Cofactors: NAD+
Specific activity: 107 µmol/min/mg (commercial preparation)
Source tissue: commercial preparation
pH optimum: 10-10.5
Names used: GDH; glycerol dehydrogenase

Hatayama, K.; Yagishita, T. Regulation of glycerol metabolism in Enterobacter aerogenes NBRC12010 under electrochemical conditions (2009), Appl. Microbiol. Biotechnol., 83, 749-756.
Organisms: Klebsiella aerogenes, Klebsiella aerogenes NBRC12010
Specific activity: 1.05 µmol/min/mg (cell free extract) [Klebsiella aerogenes]
Names used: glycerol dehydrogenase [Klebsiella aerogenes]

Zhao, L.; Zheng, Y.; Ma, X.; Wei, D. Effects of over-expression of glycerol dehydrogenase and 1,3-propanediol oxidoreductase on bioconversion of glycerol into 1,3-propandediol by Klebsiella pneumoniae under micro-aerobic conditions (2009), Bioprocess Biosyst. Eng., 32, 313-320.
Organisms: Klebsiella pneumoniae, Klebsiella pneumoniae KG1
Protein: A0MLR7 [Klebsiella pneumoniae]
Substrates and products: glycerol + NAD+ -> dihydroxyacetone + NADH + H+ [Klebsiella pneumoniae, Klebsiella pneumoniae KG1]
Cofactors: NAD+ [Klebsiella pneumoniae]
Specific activity: 4.7 µmol/min/mg (cell free extract, wild type) [Klebsiella pneumoniae]; 4.7 µmol/min/mg (wild type, crude extract, pH not specified in the publication, temperature not specified in the publication) [Klebsiella pneumoniae]; 220 µmol/min/mg (cell free extract, recombinant strain (over-expression of gycerol dehydrogenase)) [Klebsiella pneumoniae]; 220 µmol/min/mg (recombinant strain (overexpression), crude extract, pH not specified in the publication, temperature not specified in the publication) [Klebsiella pneumoniae]
Cloning: expressed in Klebsiella pneumoniae KG1 [Klebsiella pneumoniae]; overexpressed in Klebsiella pneumoniae KG1 [Klebsiella pneumoniae]
Names used: glycerol dehydrogenase [Klebsiella pneumoniae]

Durnin, G.; Clomburg, J.; Yeates, Z.; Alvarez, P.J.; Zygourakis, K.; Campbell, P.; Gonzalez, R. Understanding and harnessing the microaerobic metabolism of glycerol in Escherichia coli (2009), Biotechnol. Bioeng., 103, 148-161.
Organisms: Escherichia coli
Substrates and products: glycerol + NAD+ -> dihydroxyacetone + NADH + H+
Cofactors: NAD+
Specific activity: 0.033 µmol/min/mg (anaerobic growth conditions, cells permeabilized with chloroform)
Names used: glycerol dehydrogenase

Mouri, T.; Shimizu, T.; Kamiya, N.; Goto, M.; Ichinose, H. Design of a cytochrome P450BM3 reaction system linked by two-step cofactor regeneration catalyzed by a soluble transhydrogenase and glycerol dehydrogenase (2009), Biotechnol. Prog., 25, 1372-1378.
Organisms: Escherichia coli, Escherichia coli JM109
Substrates and products: glycerol + NAD+ -> dihydroxyacetone + NADH + H+ [Escherichia coli, Escherichia coli JM109]; glycerol + NAD+ -> glycerone + NADH + H+ [Escherichia coli, Escherichia coli JM109]
Cofactors: NAD+ [Escherichia coli]
Specific activity: 1.26 µmol/min/mg [Escherichia coli]; 1.26 µmol/min/mg (pH 8.2, 25°C) [Escherichia coli]
Subunits: x * 40000, SDS-PAGE [Escherichia coli]
Molecular weight: 40000 Da (x * 40000, SDS-PAGE) [Escherichia coli]
pH optimum: 9.5-10 [Escherichia coli]
pH range: 6.5-11 [Escherichia coli]
Cloning: His-tag, expressed in E. coli JM109 [Escherichia coli]; His-tagged version [Escherichia coli]
Names used: glycerol dehydrogenase [Escherichia coli]

Zhao, L.; Ma, X.; Zheng, Y.; Zhang, J.; Wei, G.; Wei, D. Over-expression of glycerol dehydrogenase and 1,3-propanediol oxidoreductase in Klebsiella pneumoniae and their effects on conversion of glycerol into 1,3-propanediol in resting cell system (2009), J. Chem. Technol. Biotechnol., 84, 626-632.
Organisms: Klebsiella pneumoniae, Klebsiella pneumoniae KG1
Protein: A0MLR7 [Klebsiella pneumoniae, Klebsiella pneumoniae KG1]
Substrates and products: glycerol + NAD+ -> dihydroxyacetone + NADH + H+ [Klebsiella pneumoniae, Klebsiella pneumoniae KG1]
Cofactors: NAD+ [Klebsiella pneumoniae]
Subunits: x * 42000, SDS-PAGE [Klebsiella pneumoniae]
Molecular weight: 42000 Da (x * 42000, SDS-PAGE) [Klebsiella pneumoniae]
Cloning: expressed in Klebsiella pneumoniae KG1 [Klebsiella pneumoniae]
Names used: glycerol dehydrogenase [Klebsiella pneumoniae]

Zhang, K.; Zhao, W.D.; Li, Q.; Fang, W.G.; Zhu, L.; Shang, D.S.; Chen, Y.H. Tentative identification of glycerol dehydrogenase as Escherichia coli K1 virulence factor cglD and its involvement in the pathogenesis of experimental neonatal meningitis (2009), Med. Microbiol. Immunol., 198, 195-204.
Organisms: Escherichia coli
Substrates and products: glycerol + NAD+ -> dihydroxyacetone + NADH + H+
Cofactors: NAD+
Subunits: GST-CglD fusion protein: 67000Da, SDS-PAGE
Cloning: CglD, GST-tagged protein, expressed in E. coli BL21 (DE3)
Purification: GST-tagged protein
Names used: CglD (CglD is a virulence factor and has glycerol dehydrogenase activity); glycerol dehydrogenase

Gonzalez, R.; Murarka, A.; Dharmadi, Y.; Yazdani, S.S. A new model for the anaerobic fermentation of glycerol in enteric bacteria: trunk and auxiliary pathways in Escherichia coli (2008), Metab. Eng., 10, 234-245.
Organisms: Escherichia coli K-12
Substrates and products: glycerol + NAD+ -> dihydroxyacetone + NADH + H+
Cofactors: NAD+
Cloning: expressed in E. coli
Names used: glycerol dehydrogenase

Shams Yazdani, S.; Gonzalez, R. Engineering Escherichia coli for the efficient conversion of glycerol to ethanol and co-products (2008), Metab. Eng., 10, 340-351.
Organisms: Escherichia coli K-12
Cloning: expressed in E. coli

Camacho Morales, R.L.; Castellanos, A.D.; Zazueta-Sandoval, R. Analysis of glycerol dehydrogenase activities present in Mucor circinelloides YR-1 (2010), Antonie van Leeuwenhoek, 98, 437-445.
Organisms: Mucor circinelloides, Mucor circinelloides YR-1
Substrates and products: glycerol + NADP+ -> glyceraldehyde + NADPH + H+ [Mucor circinelloides, Mucor circinelloides YR-1]; glycerol + NADP+ -> glyceraldehyde + NADPH + H+ (activity observed with pentan-1-ol, 3-methyl-butan-1-ol, 1-decanol, low activity as ethanol dehydrogenase with NAD+ or NADPH+ as cofactor) [Mucor circinelloides, Mucor circinelloides YR-1]
Expression: up-regulated (induced by alcohols and aliphatic or aromatic hydrocarbons when glycerol used as the only substrate) [Mucor circinelloides]; up-regulated (induced by n-decanol (as sole carbon source)) [Mucor circinelloides]
pH optimum: 9 [Mucor circinelloides]
Names used: glycerol dehydrogenase [Mucor circinelloides]

Matsuzawa, T.; Ohashi, T.; Hosomi, A.; Tanaka, N.; Tohda, H.; Takegawa, K. The gld1+ gene encoding glycerol dehydrogenase is required for glycerol metabolism in Schizosaccharomyces pombe (2010), Appl. Microbiol. Biotechnol., 87, 715-727.
Organisms: Schizosaccharomyces pombe, Schizosaccharomyces pombe ARC039
Protein: gld1 (O13702) [Schizosaccharomyces pombe, Schizosaccharomyces pombe ARC039]
Substrates and products: glycerol + NAD+ -> glycerone + NADH + H+ (no activity detected with NADP+) [Schizosaccharomyces pombe, Schizosaccharomyces pombe ARC039]
Specific activity: 0.01 µmol/min/mg (wild type, crude cell extract, pH not specified in the publication, temperature not specified in the publication) [Schizosaccharomyces pombe]; 0.049 µmol/min/mg (overexpressing cells, crude cell extract, pH not specified in the publication, temperature not specified in the publication) [Schizosaccharomyces pombe]
Expression: up-regulated (induced by glucose starvation, essential for glycerol assimilation) [Schizosaccharomyces pombe]
Cloning: overexpressed in Schizosaccharomyces pombe [Schizosaccharomyces pombe]
Names used: glycerol dehydrogenase [Schizosaccharomyces pombe]

Zhang, H.; Lountos, G.T.; Ching, C.B.; Jiang, R. Engineering of glycerol dehydrogenase for improved activity towards 1, 3-butanediol (2010), Appl. Microbiol. Biotechnol., 88, 117-124.
Organisms: Escherichia coli, Klebsiella pneumoniae, Klebsiella pneumoniae MGH78578, Salmonella enterica, Salmonella enterica ATCC 9150
Substrates and products: 1,3-butanediol + NAD+ -> 4-hydroxy-2-butanone + NADH + H+ [Escherichia coli, Klebsiella pneumoniae, Salmonella enterica, Salmonella enterica ATCC 9150, Klebsiella pneumoniae MGH78578]
Metals and ions: Zn2+ [Escherichia coli]
KM: 0.0165 mM for NAD+ (wild type protein, pH 9.5, 30°C) [Escherichia coli]; 0.0182 mM for NAD+ (mutant protein Q70H/G193C/E291Q/A310T, pH 9.5, 30°C) [Escherichia coli]; 0.4614 mM for NAD+ (mutant protein Q70H/D121A/G193C/E291Q/A310T, pH 9.5, 30°C) [Escherichia coli]; 0.5946 mM for NAD+ (mutant protein D121A, pH 9.5, 30°C) [Escherichia coli]; 11.9 mM for 1,3-butanediol (mutant protein Q70H/G193C/E291Q/A310T, pH 9.5, 30°C) [Escherichia coli]; 16.2 mM for 1,3-butanediol (wild type protein, pH 9.5, 30°C) [Escherichia coli]; 20.9 mM for 1,3-butanediol (pH 9.5, 30°C) [Klebsiella pneumoniae]; 29.2 mM for 1,3-butanediol (pH 9.5, 30°C) [Salmonella enterica]; 49.9 mM for 1,3-butanediol (mutant protein D121A, pH 9.5, 30°C) [Escherichia coli]; 77.8 mM for 1,3-butanediol (mutant protein Q70H/D121A/G193C/E291Q/A310T, pH 9.5, 30°C) [Escherichia coli]
kcat: 2.6 s-1 for 1,3-butanediol (pH 9.5, 30°C) [Klebsiella pneumoniae]; 2.7 s-1 for 1,3-butanediol (pH 9.5, 30°C) [Salmonella enterica]; 3.3 s-1 for 1,3-butanediol (wild type protein, pH 9.5, 30°C) [Escherichia coli]; 9.1 s-1 for 1,3-butanediol (mutant protein Q70H/G193C/E291Q/A310T, pH 9.5, 30°C) [Escherichia coli]; 62.4 s-1 for 1,3-butanediol (mutant protein D121A, pH 9.5, 30°C) [Escherichia coli]; 87.2 s-1 for 1,3-butanediol (mutant protein Q70H/D121A/G193C/E291Q/A310T, pH 9.5, 30°C) [Escherichia coli]
kcat/KM: 0.09 mM-1 s-1 for 1,3-butanediol (pH 9.5, 30°C) [Salmonella enterica]; 0.12 mM-1 s-1 for 1,3-butanediol (pH 9.5, 30°C) [Klebsiella pneumoniae]; 0.2 mM-1 s-1 for 1,3-butanediol (wild type protein, pH 9.5, 30°C) [Escherichia coli]; 0.77 mM-1 s-1 for 1,3-butanediol (mutant protein Q70H/G193C/E291Q/A310T, pH 9.5, 30°C) [Escherichia coli]; 1.12 mM-1 s-1 for 1,3-butanediol (mutant protein Q70H/D121A/G193C/E291Q/A310T, pH 9.5, 30°C) [Escherichia coli]; 1.26 mM-1 s-1 for 1,3-butanediol (mutant protein D121A, pH 9.5, 30°C) [Escherichia coli]; 105 mM-1 s-1 for NAD+ (mutant protein D121A, pH 9.5, 30°C) [Escherichia coli]; 188 mM-1 s-1 for NAD+ (mutant protein Q70H/D121A/G193C/E291Q/A310T, pH 9.5, 30°C) [Escherichia coli]; 200 mM-1 s-1 for NAD+ (wild type protein, pH 9.5, 30°C) [Escherichia coli]; 500 mM-1 s-1 for NAD+ (mutant protein Q70H/G193C/E291Q/A310T, pH 9.5, 30°C) [Escherichia coli]
Specific activity: 3.7 µmol/min/mg (pH 9.5, 30°C) [Klebsiella pneumoniae]; 3.9 µmol/min/mg (pH 9.5, 30°C) [Salmonella enterica]; 4.8 µmol/min/mg (wild type protein, pH 9.5, 30°C) [Escherichia coli]; 6 µmol/min/mg (mutant protein D16N/N19A/E23D/L28M/E30N/R31N/Q45E/S46E/V48L/E49R/F52L/K53T/D54G/V58S/G78V/I79V/T82K/A83S/I88V/G108N/R139S/L142M/N145R/K155Q/L211I/G248S/V256I/H268Y/D317E/P319L, pH 9.5, 30°C) [Escherichia coli]; 6.8 µmol/min/mg (mutant protein A15T/D16G/V17A/N19K/E23D/Q45E/S46E/T47M/V48L/E49R/F52L/K53A/V58A/V59A/Q70H/D74N/G78D/E81G/T82N/Q83K/G86T/I88V/G108N/R139S/L142M/N145R/K155Q/V256I/L260M, pH 9.5, 30°C) [Escherichia coli]; 7.4 µmol/min/mg (mutant protein Q70H/D74N/G78D/E81G/T82N/Q83K/C84Y/G86T/I88V/G108N/E134A/E204K/L211I/E215K/I234V/V256I/L260M/E291D/S300C/A302S/E316G/V318I/A320T/I324L/T344D/P345S, pH 9.5, 30°C) [Escherichia coli]; 13.2 µmol/min/mg (mutant protein Q70H/G193C/E291Q/A310T, pH 9.5, 30°C) [Escherichia coli]; 90.7 µmol/min/mg (mutant protein D121A, pH 9.5, 30°C) [Escherichia coli]; 126.6 µmol/min/mg (mutant protein Q70H/D121A/G193C/E291Q/A310T, pH 9.5, 30°C) [Escherichia coli]
Variants: A15T/D16G/V17A/N19K/E23D/Q45E/S46E/T47M/V48L/E49R/F52L/K53A/V58A/V59A/Q70H/D74N/G78D/E81G/T82N/Q83K/G86T/I88V/G108N/R139S/L142M/N145R/K155Q/V256I/L260M (mutant selected from a DNA shuffling library (Escherichia coli, Salmonella enterica, Klebsiella pneumoniae)) [Escherichia coli]; D121A (D121 can potentially hinder the proper binding of substrate 1,3-butanediol due to steric hindrance) [Escherichia coli]; D16N/N19A/E23D/L28M/E30N/R31N/Q45E/S46E/V48L/E49R/F52L/K53T/D54G/V58S/G78V/I79V/T82K/A83S/I88V/G108N/R139S/L142M/N145R/K155Q/L211I/G248S/V256I/H268Y/D317E/P319L (mutant selected from a DNA shuffling library (Escherichia coli, Salmonella enterica, Klebsiella pneumoniae)) [Escherichia coli]; Q70H/D121A/G193C/E291Q/A310T (mutant selected from a DNA shuffling library (Escherichia coli, Salmonella enterica, Klebsiella pneumoniae) and site-directed mutation D121A) [Escherichia coli]; Q70H/D74N/G78D/E81G/T82N/Q83K/C84Y/G86T/I88V/G108N/E134A/E204K/L211I/E215K/I234V/V256I/L260M/E291D/S300C/A302S/E316G/V318I/A320T/I324L/T344D/P345S (mutant selected from a DNA shuffling library (Escherichia coli, Salmonella enterica, Klebsiella pneumoniae)) [Escherichia coli]; Q70H/G193C/E291Q/A310T (mutant selected from a DNA shuffling library (Escherichia coli, Salmonella enterica, Klebsiella pneumoniae)) [Escherichia coli]
Subunits: x * 39000, SDS-PAGE [Escherichia coli, Klebsiella pneumoniae, Salmonella enterica]
Molecular weight: 39000 Da (x * 39000, SDS-PAGE) [Escherichia coli, Klebsiella pneumoniae, Salmonella enterica]
Cloning: His-tagged version expressed in Escherichia coli BL21(DE3) [Escherichia coli, Klebsiella pneumoniae, Salmonella enterica]
Purification: immobilized metal ion affinity chromatography (Co2+) [Escherichia coli, Klebsiella pneumoniae, Salmonella enterica]
Names used: glycerol dehydrogenase [Escherichia coli, Klebsiella pneumoniae, Salmonella enterica]

Piattoni, C.; Figueroa, C.; Asencion Diez, M.; Parcerisa, I.; Antuna, S.; Comelli, R.; Guerrero, S.; Beccaria, A.; Iglesias, A. Production and characterization of Escherichia coli glycerol dehydrogenase as a tool for glycerol recycling (2013), Process Biochem., 48, 406-412.
Organisms: Escherichia coli
Protein: gene gldA
Natural substrates and products: glycerol + NAD+ <=> glycerone + NADH + H+
Substrates and products: ability of the enzyme to use glycerol from biodiesel waste as substrate, overview
Cofactors: NAD+; NADH
Metals and ions: K+ (activates, less effective than NH4+); NH4+ (activates, 4fold increase in Vmax produced by NH4Cl in the direction of glycerol oxidation, and 70fold reduction in the Km for dihydroxyaceton and 2fold increase in the Vmax with 30 mM NH4Cl added to the dihydroxyaceton reduction reaction)
KM: kinetic study with different effectors, overview; 0.05 mM for NADH (pH 6.5, 30°C, recombinant enzyme); 0.07 mM for NADH (pH 6.5, 30°C, recombinant enzyme, in presence of 20 mM KCl); 0.08 mM for NADH (pH 6.5, 30°C, recombinant enzyme, in presence of 30 mM NH4Cl); 0.15 mM for Glycerone (pH 6.5, 30°C, recombinant enzyme); 0.22 mM for Glycerone (pH 6.5, 30°C, recombinant enzyme, in presence of 30 mM NH4Cl); 0.24 mM for Glycerone (pH 6.5, 30°C, recombinant enzyme, in presence of 20 mM KCl); 0.81 mM for NAD+ (pH 10.3, 30°C, recombinant enzyme); 1 mM for NAD+ (pH 10.3, 30°C, recombinant enzyme, in presence of 30 mM NH4Cl); 3.2 mM for NAD+ (pH 10.3, 30°C, recombinant enzyme, in presence of 20 mM KCl); 47 mM for glycerol (pH 10.3, 30°C, recombinant enzyme, in presence of 20 mM KCl); 76 mM for glycerol (pH 10.3, 30°C, recombinant enzyme); 81 mM for glycerol (pH 10.3, 30°C, recombinant enzyme, in presence of 30 mM NH4Cl)
Function: evolution (the enzyme belongs to the medium-chain dehydrogenase/reductase, MDRase, superfamily); metabolism (in Escherichia coli, the enzyme catalyzes the first step in fermentative glycerol metabolism to produce dihydroxyacetone, biochemical transformation pathway of glycerol, overview); physiological function (GroDHase is mainly involved in Gro utilization as a carbon and energy source)
Subunits: octamer (8 * 40000, recombinant His-tagged enzyme, SDS-PAGE, 8 * 39800, about, sequence calculation)
Molecular weight: 39800 Da (8 * 40000, recombinant His-tagged enzyme, SDS-PAGE, 8 * 39800, about, sequence calculation); 40000 Da (8 * 40000, recombinant His-tagged enzyme, SDS-PAGE, 8 * 39800, about, sequence calculation); 320000 Da (recombinant His-tagged enzyme, gel filtration)
pH optimum: 8 (dihydroxyaceton reduction reaction); 11 (glycerol oxidation reaction)
pH range: 3-9 (dihydroxyaceton reduction reaction, activity range, profile overview); 7.5-12 (glycerol oxidation reaction, activity range, profile overview)
Temperature optimum: 60 °C
Temperature range: 20-80 °C (activity range, profile overview)
Cloning: gene gldA from Escherichia coli strain JM109, expression of His-tagged enzyme in Escherichia coli strain BL21 (DE3), subcloning in Escherichia coli TOP10 cells
Purification: recombinant His-tagged enzyme from Escherichia coli strain BL21 (DE3) by immobilized metal affinity chromatography or by heat shock treatment, both resulting in about the same protein purity of over 90%
Names used: Gro dehydrogenase; GroDHase

Yao, S.; Mikkelsen, M.J. Metabolic engineering to improve ethanol production in Thermoanaerobacter mathranii (2010), Appl. Microbiol. Biotechnol., 88, 199-208.
Organisms: Thermotoga maritima, Thermotoga maritima MSB8 / DSM 3109 / ATCC 43589
Protein: gldA (Q9WYQ4) [Thermotoga maritima, Thermotoga maritima MSB8 / DSM 3109 / ATCC 43589]
Application: synthesis (Thermoanaerobacter mathranii can produce ethanol from lignocellulosic biomass at high temperatures. Deletion of the Ldh gene coding for lactate dehydrogenase eliminates an NADH oxidation pathway. To further facilitate NADH regeneration used for ethanol formation, heterologous gene GldA is expressed leading to increased ethanol yield in the presence of glycerol using xylose as a substrate. The metabolism of the cells is shifted toward the production of ethanol over acetate, hence restoring the redox balance. The recombinant acquired the capability to utilize glycerol as an extra carbon source in the presence of xylose resulting in a higher ethanol yield) [Thermotoga maritima]
Names used: GldA [Thermotoga maritima]

Musille, P.; Ortlund, E. Structure of glycerol dehydrogenase from Serratia (2014), Acta Crystallogr. Sect. F, 70, 166-172.
Organisms: Serratia sp.
Natural substrates and products: glycerol + NAD+ <=> glycerone + NADH + H+
Cofactors: NAD+ (enzyme binding structure, overview); NADH
Metals and ions: Zn2+ (active-site zinc responsible for coordinating glycerol in the active site of the enzyme. The active site is highly conserved and contains a zinc ion coordinated by two histidines and an aspartate)
Function: protein structure-function relationships; physiological function (glycerol dehydrogenase is the enzyme responsible for the oxidation of glycerol to dihydroxyacetone. This permits its entrance into the glycolytic pathway)
Subunits: protein structure-function relationships; tetramer (4 * 37000, recombinant His6-tagged enzyme, SDS-PAGE)
Molecular weight: 37000 Da; 160000 Da (recombinant His6-tagged enzyme, ge filtration)
Crystal structure: hanging drop vapour diffusion, mixing of 0.001 ml 6 mg/ml protein in 150 mM ammonium acetate, 50 mM sodium chloride, 20 mM Tris, pH 7.4, 5% glycerol with 0.001 ml reservoir solution containing 5-10% PEG 3350, 0.2 M calcium acetate, and 4% glycerol, X-ray diffraction structure determination and analysis at 1.90 A resolution, molecular replacement using PDB entry 1jpu as a search model
Cloning: cloning from contaminating bacteria, DNA and amino acid sequence determmination and analysis, recombinant expression of N-terminally His6-tagged enzyme in Escherichia coli train BL21(DE3)pLysS
Purification: recombinant N-terminally His6-tagged enzyme from Escherichia coli train BL21(DE3)pLysS by nicke affinity chromatography and gel filtration
Names used: GDH

Liu, L.; Zhuge, X.; Shin, H.D.; Chen, R.R.; Li, J.; Du, G.; Chen, J. Improved production of propionic acid in Propionibacterium jensenii via combinational overexpression of glycerol dehydrogenase and malate dehydrogenase from Klebsiella pneumoniae (2015), Appl. Environ. Microbiol., 81, 2256-2264.
Organisms: Klebsiella pneumoniae subsp. pneumoniae, Klebsiella pneumoniae subsp. pneumoniae ATCC 12657
Function: metabolism (glycerol is one of the key metabolites for propionic acid synthesis in Propionibacterium jensenii. It is a precursor for metabolic pathways for propionic acid, lactic acid, and acetic acid biosynthesis in Propionibacterium) [Klebsiella pneumoniae subsp. pneumoniae]
Variants: recombinant co-overexpression of enzymes glycerol dehydrogenase, malate dehydrogenase, and fumarate hydratase from Klebsiella pneumoniae subsp. pneumoniae strain ATCC 12657 in Propionibacterium jensenii leads to increased increased propionic acid production. The transcription levels of the corresponding enzymes in the engineered strains are 2.85 to 8.07fold higher than those in the wild type. The coexpression of GDH and MDH increases the propionic acid titer from 26.95 g/liter in wild-type to 39.43 g/liter in the engineered strains. Fed-batch culture kinetics of propionic acid production from glycerol, overview [Klebsiella pneumoniae subsp. pneumoniae]
Cloning: recombinant co-overexpression of enzymes glycerol dehydrogenase, malate dehydrogenase, and fumarate hydratase from Klebsiella pneumoniae subsp. pneumoniae strain ATCC 12657 in Propionibacterium jensenii leads to increased increased propionic acid production, quantittive reverse transcription PCR expression analysis [Klebsiella pneumoniae subsp. pneumoniae]
Names used: GDH [Klebsiella pneumoniae subsp. pneumoniae]